An enzyme

Reaction
- a phosphate monoester + H2O = an alcohol + phosphate

Reactions in KEGG
- Glycerone phosphate + H2O <=> Glycerone + Orthophosphate (R01010)
- Orthophosphoric monoester + H2O <=> Alcohol + Orthophosphate (R00626)
- Thiamin monophosphate + H2O <=> Thiamine + Orthophosphate (R02135)
- 4-Nitrophenyl phosphate + H2O <=> 4-Nitrophenol + Orthophosphate (R03024)
- FMN + H2O <=> Riboflavin + Orthophosphate (R00548)
- 1-Acyl-sn-glycerol 3-phosphate + H2O <=> 1-Acylglycerol + Orthophosphate (R11527)

Substrates
- phosphate monoester; H2O

Products
- alcohol; phosphate

Pathways
- Thiamine metabolism (map00730)
- Riboflavin metabolism (map00740)
- Metabolic pathways (map01100)

This enzyme is acid phosphatase.
EC 3.1.3.2
Class: Hydrolases > Acting on ester bonds > Phosphoric-monoester hydrolases
Systematic name: phosphate-monoester phosphohydrolase (acid optimum)
Also called: acid phosphomonoesterase; phosphomonoesterase; glycerophosphatase; acid monophosphatase; acid phosphohydrolase; acid phosphomonoester hydrolase; uteroferrin; acid nucleoside diphosphate phosphatase; orthophosphoric-monoester phosphohydrolase (acid optimum)

Comment
- Wide specificity. Also catalyses transphosphorylations.

Orthologs
- acid phosphatase (class A) (phoN, K09474)
- 4-phytase / acid phosphatase (appA, K01093): E. coli appA
- repressible acid phosphatase (PHO5_11_12, K23458): budding yeast PHO11, PHO5, PHO12
- tartrate-resistant acid phosphatase type 5 (ACP5, K14379): human ACP5; Arabidopsis PAP3, AT1G25230, PAP7, PAP8, PAP17
- low molecular weight phosphotyrosine protein phosphatase (ACP1, K14394): human ACP1; budding yeast LTP1
- acid phosphatase (PHO, K01078): budding yeast PHO3, DIA3
- testicular acid phosphatase (ACPT, K19284): human ACP4
- prostatic acid phosphatase (ACPP, K19283): human ACP3
- lysophosphatidic acid phosphatase type 6 (ACP6, K14395): human 101060704, ACP6
- lysosomal acid phosphatase (ACP2, K14410): human ACP2, ACP3, ACP4
- acid phosphatase (class B) (aphA, K03788): E. coli aphA

History
- EC 3.1.3.2 created 1961

References
- JOYCE BK and GRISOLIA S. Purification and properties of a nonspecific acid phosphatase from wheat germ. J Biol Chem 235:2278-81 (1960) PMID:14408027
- KUO MH and BLUMENTHAL HJ. Purification and properties of an acid phosphomonoesterase from Neurospora crassa. Biochim Biophys Acta 52:13-29 (1961) PMID:14460641
- TSUBOI KK et al. Acid phosphatase.  VII.  Yeast phosphomonoesterase; isolation procedure and stability characteristics. J Biol Chem 224:621-35 (1957) PMID:13405892
